Protein: Gpbar1 (G protein-coupled bile acid receptor 1)
Species: Mus musculus
Database: PhosphoSitePlus regulatory sites
Protein type: GPCR, family 1; Membrane protein, integral; Membrane protein, multi-pass; Receptor, GPCR
UniProt: Q80SS6

Modified sites with a known effect (1):
- K306 ubiquitylation: RVLRGRAkRDNPGPS | function: protein degradation | PMID 37481723
